IolR regulon
Streptomyces coelicolor A3(2), RegPrecise 3

Biological process: Inositol utilization
Regulator family: GntR/Others
Regulator locus tag: SCO6974, SCO6256
Regulog: IolR - Streptomycetaceae
Regulator type: Transcription factor
Size: 24 genes in 10 operons
Method: comparative genomics reconstruction; positions are relative to the first gene's start codon

Regulated operons:
Operon iolTA2-iolTB2-iolTC2
  Site: GCAATGTCCGGACAATGT at -153 (score 4.9)
  iolTA2 (SCO6257): Inositol ABC transport system, sugar-binding protein
  iolTB2 (SCO6258): Inositol ABC transport system, permease protein
  iolTC2 (SCO6259): Inositol ABC transport system, ATP-binding protein
Operon iolG3
  Site: TCTTTGTCCTGTCAAAAG at -103 (score 4.6)
  iolG3 (SCO6988): Myo-inositol 2-dehydrogenase (EC 1.1.1.18)
Operon SCO6985-iolG2
  Site: CGTTTGTCAGGACAAGAA at -57 (score 4.9)
  SCO6985: Protein involved in biosynthesis of mitomycin antibiotics/polyketide fumonisin
  iolG2 (SCO6984): Myo-inositol 2-dehydrogenase 1 (EC 1.1.1.18)
Operon iolD-iolA
  Site: CGAATGTCCGGACAAAAC at -86 (score 5.1)
  iolD (SCO2727): Epi-inositol hydrolase (EC 3.7.1.-)
  iolA (SCO2726): Methylmalonate-semialdehyde dehydrogenase (EC 1.2.1.27)
Operon iolC-iolJ-iolB-iolD-iolR
  Sites: ACTTTGTCAAGACATCAT at -123 (score 4.8); CGAATGTAAGTACAAAGT at -91 (score 4.6)
  iolC (SCO6978): 5-keto-2-deoxygluconokinase (EC 2.7.1.92)
  iolJ (SCO6977): 5-keto-2-deoxy-D-gluconate-6 phosphate aldolase (EC 4.1.2.29)
  iolB (SCO6976): 5-deoxy-glucuronate isomerase (EC 5.3.1.-)
  iolD (SCO6975): Epi-inositol hydrolase (EC 3.7.1.-)
  iolR (SCO6974): Inositol utilization transcriptional regulator, GntR family
Operon iolTA-iolTB-iolTC-SCO6259
  Site: GCAATGTCCGGACAATGT at -153 (score 4.9)
  iolTA (SCO6257): Inositol ABC transport system sugar-binding protein
  iolTB (SCO6258): Inositol ABC transport system permease protein
  iolTC (SCO6259): Inositol ABC transport system ATP-binding protein
  SCO6259 (SCO6260): Putative sugar kinase
Operon iolG
  Site: CGATTGTCCGGACATACG at -55 (score 5.4)
  iolG (SCO6255): Inositol 2-dehydrogenase (EC 1.1.1.18 )
Operon iolTA2-iolTB2-iolTC2-iolE2
  Sites: ACTTTGTACTTACATTCG at -180 (score 4.6); ATGATGTCTTGACAAAGT at -148 (score 4.8)
  iolTA2 (SCO6979): Inositol ABC transport system sugar-binding protein
  iolTB2 (SCO6980): Inositol ABC transport system permease protein
  iolTC2 (SCO6981): Inositol ABC transport system ATP-binding protein
  iolE2 (SCO6982): Inosose dehydratase (EC 4.2.1.44)
Operon iolR2
  Site: TTCTTGTCCTGACAAACG at -90 (score 4.9)
  iolR2 (SCO6986): Transcriptional regulator for inositol utilization, LacI family
Operon iolR
  Site: CGTATGTCCGGACAATCG at -91 (score 5.4)
  iolR (SCO6256): Inositol utilization transcriptional regulator, GntR family
